APP clearance through CLU:TREM2 interaction. (Human)
Organism: Homo sapiens
Type: Gene Ontology causal activity model

Steps, upstream to downstream:
1. receptor ligand activity, enabled by CLU [direct assay: PMID 27477018]
   input: TREM2 [PMID 27477018]
   occurs in: extracellular region [PMID 30333625]
   part of: amyloid-beta clearance [PMID 27477018]
   directly positively regulates (+) step 2 (TREM2 transmembrane signaling receptor activity) [direct assay: PMID 27477018]

2. transmembrane signaling receptor activity, enabled by TREM2 [direct assay: PMID 30333625]
   input: TYROBP [PMID 29518356]
   occurs in: plasma membrane (part of microglial cell) [PMID 27477018]
   part of: amyloid-beta clearance [PMID 27477018]
   directly positively regulates (+) step 3 (TYROBP protein-macromolecule adaptor activity) [direct assay: PMID 29518356]

3. protein-macromolecule adaptor activity, enabled by TYROBP [direct assay: PMID 23459077]
   input: SYK [PMID 23459077]
   occurs in: plasma membrane (part of microglial cell) [PMID 23459077]
   part of: amyloid-beta clearance [PMID 27477018]
   directly positively regulates (+) step 4 (SYK protein tyrosine kinase activity) [direct assay: PMID 23459077]

4. protein tyrosine kinase activity, enabled by SYK [sequence similarity: GO_REF:0000024]
   occurs in: cytoplasm (part of microglial cell) [GO_REF:0000024]
   part of: amyloid-beta clearance [PMID 27477018]

Gene products: CLU, SYK, TREM2, TYROBP